yhcM
Bacillus subtilis 168, DBTBS 4.1

Genes
Genes Synonyms Direction Genome position Function COG ID
yhcM
- 988417..988872

 

Operon evidence: upstream and downstream gene are on the opposite strand
Reference: Kuwana R, et al. (2002)

Promoters

Binding factor Regulation Location Absolute position Binding seq.(cis-element) Experimental evidence
SigF Promoter ND ND ND Kuwana R, et al. (2002): SDS-PAGE, RG

Terminator

Terminator sequence Absolute position Position from stop codon Free energy [kcal/mol] Downstream of
CCTGGCCGTTAAAAAAACGTGTAATCCTCTTGGATTACACGTTTTCATATGTTACG
                 >>>>>>>>>>    <<<<<<<<<<
988388..988411
6..29
-16.1
yhcM
